Automatic matches of the figure's words to Homo sapiens gene names (unchecked): BAK1

Caption: (A) Inactive state: Co-localizing in a preformed nano-orgnaized complex, the inhibitors BKI1, BIK1 and BIR3 suppresses the activity of BRI1 in the absence of BL keeping the activity of H+-ATPases AHA1 and 2 at basic levels. By interaction with BAK1, BIR3 blocks the access of the co-receptor to BRI1. (B) Active state: Upon BL-binding to the receptor, the inhibitory mechanisms of BKI1, BIK1 and BIR3 on BRI1 and BAK1 are released causing the formation of the active BRI1/BAK1 complex. The complex enhances the AHA activity resulting in cell wall acidification, plasma membrane hyperpolarization and eventually onset of cell elongation. These key constituents and qualitatively described processes were used for the initial establishment of the computational model at cellular.
Paper: Computational modeling and quantitative physiology reveal central parameters for brassinosteroid-regulated early cell physiological processes linked to elongation growth of the Arabidopsis root. Ruth Großeholz, et al. eLife. 2022;11:e73031. PMC9525061, F1
Pathway figure: The key constituents and processes of the plasma membrane-associated fast BR response pathway initiating early steps in cell elongation, here represented by brassinolide (BL)
